# hsa-miR-6516-5p

Organism: Mus musculus
Source: miRTarBase
Content: experimentally tested microRNA to target interactions; genes are those of the organism named

Weak evidence from HITS-CLIP聽, PMID 24038734 (4):
- Fut1 (fucosyltransferase 1)
- Gnl3l (guanine nucleotide binding protein nucleolar 3 like)
- Ing5 (inhibitor of growth family, member 5)
- Srsf1 (serine and arginine-rich splicing factor 1)
